MNXR103147: PPTGS TB2

Reaction: undecaprenyl diphosphate + Peptidoglycan subunit (for Mycobacterium tuberculosis) = Undecaprenyl-diphospho-N-acetylmuramoyl-(N-acetylglucosamine)-L-alanyl-gamma-D-glutamyl-L-lysyl-D-alanyl-D-alanine
Not balanced or not checked.
Compounds:
- undecaprenyl diphosphate (MNXM1364680; chebi:53042), C55H92O7P2, charge 0, SMILES CC(C)=CCCC(C)=CCCC(C)=CCCC(C)=CCCC(C)=CCCC(C)=CCCC(C)=CCCC(C)=CCCC(C)=CCCC(C)=CCCC(C)=CCOP(=O)(O)OP(=O)(O)O
- Peptidoglycan subunit (for Mycobacterium tuberculosis) (MNXM7631; biggM:peptido_TB2)
- Undecaprenyl-diphospho-N-acetylmuramoyl-(N-acetylglucosamine)-L-alanyl-gamma-D-glutamyl-L-lysyl-D-alanyl-D-alanine (MNXM728116; biggM:uaaGgla)

The same reaction in each source database:
- BiGG PPTGS_TB2 (PPTGS TB2): H+ + Undecaprenyl diphosphate + Peptidoglycan subunit (for Mycobacterium tuberculosis) = Undecaprenyl-diphospho-N-acetylmuramoyl-(N-acetylglucosamine)-L-alanyl-gamma-D-glutamyl-L-lysyl-D-alanyl-D-alanine
